D-galactose degradation V (Leloir pathway)

11 reactions in ModelSEED biochemistry, ordered through shared intermediates.

1. UDP-glucose 4-epimerase (rxn00214): UDP-glucose <=> UDP-galactose. EC 5.1.3.2; dG'0 -0.7 +/- 0.0 kcal/mol (openTECR)
2. UDP-glucose epimerase (rxn27412): UDP-GLUCOSE <=> UDP-galactose. EC 5.1.3.2; dG'0 -0.7 +/- 0.0 kcal/mol (openTECR)
3. UDP-glucose:alpha-D-galactose-1-phosphate uridylyltransferase (rxn00701): UDP-glucose + D-Galactose 1-phosphate <=> UDP-galactose + Glucose-1-phosphate. EC 2.7.7.12; dG'0 0.2 +/- 0.3 kcal/mol (openTECR)
4. alpha-D-Glucose 1-phosphate 1,6-phosphomutase (rxn00704): Glucose-1-phosphate <=> D-glucose-6-phosphate. EC 5.4.2.2, 5.4.2.5; dG'0 -1.7 +/- 0.6 kcal/mol (openTECR)
5. unnamed reaction (rxn41230): (nothing) => beta D-Galactose. EC 5.1.3.3
6. D-galactose 1-epimerase (rxn19128): beta D-Galactose <=> alpha-D-Galactose. EC 5.1.3.3; dG'0 -0.5 +/- 0.0 kcal/mol (openTECR)
7. ATP:D-galactose 1-phosphotransferase (rxn15121): ATP + alpha-D-Galactose <=> ADP + H+ + D-Galactose 1-phosphate. EC 2.7.1.6; dG'0 -1.9 +/- 0.0 kcal/mol (openTECR)
8. UDP-glucose:alpha-D-galactose-1-phosphate uridylyltransferase (rxn19753): D-Galactose 1-phosphate + UDP-GLUCOSE <=> UDP-galactose + Glucose-1-phosphate. EC 2.7.7.12; dG'0 0.2 +/- 0.3 kcal/mol (openTECR)
9. phosphoglucose mutase (rxn20583): Glucose-1-phosphate <=> alpha-D-Glucose 6-phosphate. EC 5.4.2.2; dG'0 -1.7 +/- 0.6 kcal/mol (openTECR)
10. unnamed reaction (rxn45945): UDP-glucose <=> UDP-D-galactopyranose. EC 5.1.3.2; dG'0 -0.7 +/- 0.0 kcal/mol (openTECR)
11. Hexose-1-phosphate uridylyltransferase (rxn37681): UDP-glucose + D-Galactose 1-phosphate <=> Glucose-1-phosphate + UDP-D-galactopyranose. EC 2.7.7.12

Classes: Galactose Degradation; Sugar Degradation; Carbohydrate Degradation; Degradation/Utilization/Assimilation

Contains: UDP-α-D-galactose biosynthesis